# thiohydroximate-O-sulfate sulfate/sulfur-lyase (nitrile-forming)
EC 4.8.1.5
Class: Lyases > Nitrogen-oxygen lyases > Hydro-lyases
Systematic name: thiohydroximate-O-sulfate sulfate/sulfur-lyase (nitrile-forming)
Also called: NSP (gene name); nitrile-specifier protein

## Reaction
* an N-(sulfonatooxy)alkanimidothioate = a nitrile + sulfate + sulfur

## Reactions in KEGG
* N-(Sulfonatooxy)alkanimidothioate <=> Nitrile + Sulfate + Sulfur (R13121)

## Substrates
* N-(sulfonatooxy)alkanimidothioate

## Products
* nitrile; sulfate; sulfur

## Comment
* The enzyme is involved in the breakdown of glucosinolates. It can act on both aliphatic and aromatic glucosinolates, and forms nitrile-containing products. cf. EC 4.8.1.6, N-(sulfonatooxy)alkenimidothioic acid sulfate-lyase (epithionitrile-forming), and EC 4.8.1.7, phenyl-N-(sulfonatooxy)methanimidothioate sulfolyase.

## Orthologs
* thiohydroximate-O-sulfate sulfate/sulfur-lyase (nitrile-forming) (NSP, K26380): Arabidopsis NSP2, NSP3, NSP1, NSP4, NSP5

## History
* EC 4.8.1.5 created 2022

## References
* Kissen R and Bones AM. Nitrile-specifier proteins involved in glucosinolate hydrolysis in Arabidopsis thaliana. J Biol Chem 284:12057-70 (2009) PMID:19224919
* Burow M et al. The genetic basis of constitutive and herbivore-induced ESP-independent nitrile formation in Arabidopsis. Plant Physiol 149:561-74 (2009) PMID:18987211
